Causal activity model. Organism: Homo sapiens.

1. molecular sensor activity, enabled by CASTOR1 [PMID 26972053]
   occurs in: cytosol [PMID 26972053]
   part of: positive regulation of TORC1 signaling (part of cellular response to L-arginine) [PMID 26972053]
   small-molecule activator (+): argininium(1+)
   directly negatively regulates (-) step 2 (CASTOR1 protein sequestering activity) [PMID 26972053]
2. protein sequestering activity, enabled by CASTOR1 [PMID 33594058]
   input: GATOR2 complex [PMID 33594058]
   occurs in: cytosol [PMID 26972053]
   part of: negative regulation of TORC1 signaling (part of cellular response to amino acid starvation) [PMID 26972053, PMID 33594058]
   directly negatively regulates (-) step 3 (WDR24 ubiquitin protein ligase activity) [PMID 33594058]
3. ubiquitin protein ligase activity, enabled by WDR24 [PMID 36528027]
   input: NPRL2 [PMID 36528027]
   occurs in: lysosomal membrane [PMID 28199306]
   part of: protein K6-linked ubiquitination (part of positive regulation of TORC1 signaling (part of cellular response to nutrient levels)) [PMID 36528027]

Gene products: CASTOR1, NPRL2, WDR24

Model: Activation of the mTORC1 signaling by CASTOR1 in response to abundant arginine (Human)